Organism: Yersinia pestis bv. Antiqua (strain Angola)

Regulator: HTH-type transcriptional repressor PurR, gene purR (YpAngola_A2572), UniProt A9QZB3
  Function: Is the main repressor of the genes involved in the de novo synthesis of purine nucleotides, regulating purB, purC, purEK, purF, purHD, purL, purMN and guaBA expression. PurR is allosterically activated to bind its cognate DNA by binding the purine corepressors, hypoxanthine or guanine, thereby effecting transcription repression.

Pathway: purine nucleotide biosynthesis (purine metabolism) in Yersinia pestis bv. Antiqua (strain Angola).
